MNXR207119: reaction in the MetaNetX namespace

Reaction: (2E)-Dodecenoyl-ACP (MNXM1563650) + NADPH (MNXM738702) = Dodecanoyl-ACP (n-C12:0ACP) (MNXM1563945) + NADP(+) (MNXM5)
Not balanced or not checked.
Compounds:
- (2E)-Dodecenoyl-ACP (MNXM1563650; vmhM:HC01601), C12H21OS*, charge 0, SMILES [*]SC(=O)/C=C/CCCCCCCCC
- NADPH (MNXM738702; chebi:57783), C21H26N7O17P3, charge -4, SMILES NC(=O)C1=CN([C@@H]2O[C@H](COP(=O)([O-])OP(=O)([O-])OC[C@H]3O[C@@H](N4C=NC5=C4N=CN=C5N)[C@H](OP(=O)([O-])[O-])[C@@H]3O)[C@@H](O)[C@H]2O)C=CC1
- Dodecanoyl-ACP (n-C12:0ACP) (MNXM1563945; vmhM:ddcaACP), C12H23OS*, charge 0, SMILES [*]SC(=O)CCCCCCCCCCC
- NADP(+) (MNXM5; chebi:58349), C21H25N7O17P3, charge -3, SMILES NC(=O)C1=CC=C[N+]([C@@H]2O[C@H](COP(=O)([O-])OP(=O)([O-])OC[C@H]3O[C@@H](N4C=NC5=C4N=CN=C5N)[C@H](OP(=O)([O-])[O-])[C@@H]3O)[C@@H](O)[C@H]2O)=C1

The same reaction in each source database:
- VMH r0712: Nicotinamide adenine dinucleotide phosphate + Dodecanoyl-ACP (n-C12:0ACP) => h + Nicotinamide adenine dinucleotide phosphate - reduced + (2E)-Dodecenoyl-ACP
